A biochemical reaction

Equation:
2-Oxopimelate + Acetyl-CoA + H2O <=> (R)-(Homo)3-citrate + CoA

Compounds:
* H2O (C00001, H2O)
* CoA (C00010, C21H36N7O16P3S)
* Acetyl-CoA (C00024, C23H38N7O17P3S)
* 2-Oxopimelate (C16588, C7H10O5)
* (R)-(Homo)3-citrate (C16598, C9H14O7)

Substrate-product pairs:
* CoA / Acetyl-CoA (RC00004)
* 2-Oxopimelate / (R)-(Homo)3-citrate (RC00067)

Pathways:
* Methane metabolism (map00680)
* Metabolic pathways (map01100)
* Microbial metabolism in diverse environments (map01120)
* 2-Oxocarboxylic acid metabolism (map01210)
* Biosynthesis of cofactors (map01240)

Modules:
* 2-Oxocarboxylic acid chain extension, 2-oxoglutarate => 2-oxoadipate => 2-oxopimelate => 2-oxosuberate (M00608)

Name of this reaction: acetyl-CoA:2-oxopimelate C-acetyltransferase (thioester-hydrolysing, carboxymethyl forming)
KEGG reaction R08332

Enzymes:
* (EC 2.3.3.-)

Orthologs:
* methanogen homocitrate synthase (aksA, K10977)

Cross-references:
* RHEA: 44931

References:
* Howell DM et al. Identification of enzymes homologous to isocitrate dehydrogenase that are involved in coenzyme B and leucine biosynthesis in methanoarchaea. J Bacteriol 182:5013-6 (2000) PMID:10940051
